Pathway figure: Transcription, translation, and secretion of vIL-6
Paper: Viral Interleukin-6: Role in Kaposi's Sarcoma-Associated Herpesvirus–Associated Malignancies. Shuhei Sakakibara, et al. J Interferon Cytokine Res. 2011 Nov;31(11):791-801. PMC3216071, F3

Caption: Transcription, translation, and secretion of vIL-6. (A) Viral reactivation occurring during KSHV lytic replication initiates vIL-6 [open reading frame (ORF) K2] transcription via viral replication and transcription activator (RTA) and the cellular transcription factor recombination signal binding protein for immunoglobulin kappa J region (RBP-Jκ). mRNA of vIL-6 is a target of miR-1293 at a site also bound by the viral ORF57 protein. miR-1293 and viral ORF 57 protein compete with each other for binding to miR-1293. vIL-6 polypeptide undergoes N-linked glycosylation at the endoplasmic reticulum (ER); N-glycan at Asp89 may facilitate intrinsic or chaperon-mediated protein folding. Immature vIL-6 may be glycosylated further at the Golgi apparatus and may relocated to ER by retrograde traffic. In the proximity of the ER, vIL-6 engages gp130 for autocrine signal transduction. In addition, vIL-6 is secreted although inefficiently via an unidentified sorting pathway still undefined (?). (B) vIL-6 in KS tissue or normal endothelium. Primary infection of KSHV is associated with viral latency in vitro and in vivo, where KSHV DNA is maintained at a low copy number and vIL-6 expression is not detected or detected at very low levels. Hypoxia or other signals can induce KSHV lytic production associated with massive release of vIL-6 found in serum or culture supernatant. vIL-6 induces vascular endothelial growth factor (VEGF) production, which promotes angiogenesis and vascular permeability. (C) vIL-6 in primary effusion lymphoma (PEL). PEL cells contain a small population of cells undergoing lytic replication, which express vIL-6. vIL-6 and other growth factors, particularly IL-10, are prominent survival factors for PEL. Lytic replication, induced by the hypoxic environment of effusions or other signals, leads to increased vIL-6 production: body cavity effusions and culture supernatants contain higher levels of vIL-6. Since vIL-6 promotes VEGF secretion, vIL-6 indirectly contributes to the accumulation of body cavity effusions. (D) vIL-6-producing cells in lymph node affected with multicentric Castleman's disease. vIL-6-positive B-cells are located in the vicinity of germinal centers (GC) and marginal zones (MZ).
